EC 4.1.1.102: phenacrylate decarboxylase

Other names: ferulic acid decarboxylase
Class: Lyases (EC 4.-.-.-) > Carbon-carbon lyases (EC 4.1.-.-) > Carboxy-lyases (EC 4.1.1.-)
Reaction catalysed:
- (E)-4-coumarate + H(+) = 4-vinylphenol + CO2
- (E)-cinnamate + H(+) = styrene + CO2
- (E)-ferulate + H(+) = 2-methoxy-4-vinylphenol + CO2
Rhea reactions: (E)-4-coumarate + H(+) = 4-vinylphenol + CO2 (RHEA:33227); (E)-ferulate + H(+) = 2-methoxy-4-vinylphenol + CO2 (RHEA:33807); (E)-cinnamate + H(+) = styrene + CO2 (RHEA:46920)
Comments:
- The enzyme, found in fungi, catalyzes the decarboxylation of phenacrylic acids present in plant cell walls.
- It requires a prenylated flavin cofactor that is produced by EC 2.5.1.129.
Cofactors recorded on its proteins: Mn(2+) (3), prenylated FMN (3)

Swiss-Prot proteins (6 in 6 organisms):
- Aspergillus niger (strain ATCC MYA-4892 / CBS 513.88 / FGSC A1513): fdc1 (A2QHE5)
- Bacillus subtilis (strain 168): padC (O07006)
- Candida dubliniensis (strain CD36 / ATCC MYA-646 / CBS 7987 / NCPF 3949 / NRRL Y-17841) (Yeast): FDC1 (B9WJ66)
- Lactiplantibacillus plantarum (strain ATCC BAA-793 / NCIMB 8826 / WCFS1) (Lactobacillus plantarum): padA (F9ULL2)
- Saccharomyces cerevisiae (strain ATCC 204508 / S288c) (Baker's yeast): FDC1 (Q03034)
- Vibrio cholerae serotype O1 (strain ATCC 39315 / El Tor Inaba N16961): padC (Q9KPX2)
